zgc:175135 (ZFIN:ZDB-GENE-080214-1)
GO-CAM causal activity model. Organism: Danio rerio.

Annotated activities:
- zgc:175135 has no recorded molecular function [no data found: GO_REF:0000015]
- zgc:175135 acts causally upstream of or within response to steroid hormone [expression pattern: PMID 28265462]
Other statements:
- zgc:175135 has no recorded location [no data found: GO_REF:0000015]